IFNGR1 (interferon gamma receptor 1)
Signalling relations curated in SPIKE. Organism: Homo sapiens.

- Member of: Cytokine receptors (family); IFNR - Type II (complex)
- Interacts with: IFNG (Y2H) [PMID 17145710]